A pathway in Homo sapiens.

How the pathway is wired (the order is not curated; it follows the arrows of the diagram):
1. FGA [mainly hepatocytes, hepg2 cells] -> FGA (Aα) [mainly hepatocytes, hepg2 cells] (transcription/translation) (PMID 11460506)
2. FGA (Aα) [mainly hepatocytes, hepg2 cells] -- FGA (Aα) [mainly hepatocytes, hepg2 cells] (PMID 11460506)
3. FGA (Aα) [mainly hepatocytes, hepg2 cells] binds FGA (Aα):FGG (γ) complex (PMID 11460506)
4. FGA (Aα) [mainly hepatocytes, hepg2 cells] binds FGA (Aα):FGG (γ):FGB (Bβ) complex (PMID 11460506)
5. FGA (Aα):FGG (γ) complex binds FGA (Aα):FGG (γ):FGB (Bβ) complex (PMID 11460506)
6. FGA (Aα):FGG (γ):FGB (Bβ) complex binds 2xFGA (Aα):2xFGG (γ):2xFGB (Bβ) complex (PMID 11460506)
7. 2xFGA (Aα):2xFGG (γ):2xFGB (Bβ) complex -- 2xFGA (Aα):2xFGG (γ):2xFGB (Bβ) complex (PMID 11460506)
8. 2xFGA (Aα):2xFGG (γ):2xFGB (Bβ) complex is converted to Fibrinogen [mainly hepatocytes, hepg2 cells] (PMID 11460506)
9. Fibrinogen [mainly hepatocytes, hepg2 cells] -- Fibrinogen {D, E}
10. Fibrinogen [mainly hepatocytes, hepg2 cells] leads to E
11. Fibrinogen {D, E} leads to (Fibrin {D, E}, Fibrin {E, D}) (catalysed by Thrombin (F2); PMID 2856554)
12. (Fibrin {D, E}, Fibrin {E, D}) leads to (Fibrin {D, E}, Fibrin {E, D}) (catalysed by Factor XIII A chain (F13A1); PMID 27363989, 21742792)
13. (Fibrin {D, E}, Fibrin {E, D}) leads to Fibrin degradation products (FDPs) (catalysed by Plasmin (PLG); PMID 2143188)
14. (Fibrin {D, E}, Fibrin {E, D}) leads to D-Dimer {D, E} (catalysed by Plasmin (PLG); PMID 2143188)
15. FGG [mainly hepatocytes, hepg2 cells] -> FGG (γ) [mainly hepatocytes, hepg2 cells] (transcription/translation) (PMID 11460506)
16. FGG (γ) [mainly hepatocytes, hepg2 cells] -- FGG (γ) [mainly hepatocytes, hepg2 cells] (PMID 11460506)
17. FGG (γ) [mainly hepatocytes, hepg2 cells] binds FGA (Aα):FGG (γ) complex (PMID 11460506)
18. FGG (γ) [mainly hepatocytes, hepg2 cells] binds FGB (Bβ):FGG (γ) complex (PMID 11460506)
19. FGB (Bβ):FGG (γ) complex binds FGA (Aα):FGG (γ):FGB (Bβ) complex (PMID 11460506)
20. FGB [mainly hepatocytes, hepg2 cells] -> FGB (Bβ) [mainly hepatocytes, hepg2 cells] (transcription/translation) (PMID 11460506)
21. FGB (Bβ) [mainly hepatocytes, hepg2 cells] -- FGB (Bβ) [mainly hepatocytes, hepg2 cells] (PMID 11460506)
22. FGB (Bβ) [mainly hepatocytes, hepg2 cells] binds FGB (Bβ):FGG (γ) complex (PMID 11460506)
23. FGB (Bβ) [mainly hepatocytes, hepg2 cells] binds FGA (Aα):FGG (γ):FGB (Bβ) complex (PMID 11460506)
24. FGA (Aα):FGG (γ) complex is converted to FGG (γ) [mainly hepatocytes, hepg2 cells] (inhibited by (Leupeptin, Chloroquine, NH4Cl); PMID 11460506)
25. FGA (Aα):FGG (γ) complex is converted to FGA (Aα) [mainly hepatocytes, hepg2 cells] (inhibited by (Leupeptin, Chloroquine, NH4Cl); PMID 11460506)
26. FGG (γ) [mainly hepatocytes, hepg2 cells] is converted to FGG [mainly hepatocytes, hepg2 cells] (inhibited by MG132 [mainly hepatocytes, hepg2 cells]; PMID 11460506)
27. FGA (Aα) [mainly hepatocytes, hepg2 cells] is converted to FGA [mainly hepatocytes, hepg2 cells] (inhibited by (Leupeptin, MG132); PMID 11460506)
28. FGB (Bβ) [mainly hepatocytes, hepg2 cells] is converted to FGB [mainly hepatocytes, hepg2 cells] (inhibited by (Lactacystin, MG132); PMID 11460506)

Also drawn, without a connecting line: Relevant other pathways: ([Formation of fibrin clot (clotting cascade)], [Blood clotting cascade], [Blood clotting and drug effects], [Complement and coagulation cascades], [Platelet-mediated interactions with vascular and circulating cells])

Members (9): FGB, FGA, PLG, FGG, FGA (AαE), F13A1, F2, F13B, FGG (γ')

Compounds: Leupeptin (CHEBI:6426), Chloroquine (CHEBI:3638), Lactacystin (CHEBI:52722), NH4Cl (CHEBI:31206), MG132 (PubChem-compound 462382), Fibrinogen (Wikidata Q381899), Fibrin (Wikidata Q27205), Fibrin degradation products (FDPs) (Wikidata Q2162109), D-Dimer (Wikidata Q198526)

Pathway name: COVID-19, thrombosis and anticoagulation
Organism: Homo sapiens. WikiPathways WP4927.
Classified as: blood coagulation disease; severe acute respiratory syndrome; thrombosis; disease pathway; COVID-19; hepatocyte

Several hospitals and researchers have reported links between thrombosis and anticoagulation quite regularly for COVID-19 patients.

This pathways combines this information, including biological mechanisms involved, in one graphical overview. The D-dimer is one of the protein fragments produced when a blood clot dissolves within the (human) body; when not properly degraded could lead to thrombosis.

The graphical visualisation of (crosslinked) fibrin mesh leading to D-dimers is inspired by Wikipedia.

Linked pathways: Formation of fibrin clot (clotting cascade); Blood clotting cascade; Blood clotting and drug effects; Complement and coagulation cascades; Platelet-mediated interactions with vascular and circulating cells
Diagram labels: Transfer to blood; Details on D+E regions; Coordinated transcription and translation on ER; Fibrin mesh; Translocation into ER; D-domain:; D-domain (alternative splicing):; Within ER lumen: Aαγ and Bβγ dimer formation; Factor XIII:; Crosslinked fibrin mesh; Within ER lumen: AαBβγ trimer formation; "The two end nodules (D regions/domains) consist out of Bβ and γ chains, In the center a slightly smaller nodule (E region/domain) consists out of two intertwined Aα alpha chains"; Within ER lumen: (AαBβγ)2 heximer formation; Mainly hepatocytes, HepG2 cells; Transfer to Golgi; Golgi; Start in ER, completed in Golgi: - N-linked Glycosylation of Bβ and γ chains Hydroxylation Post ER stage: - Tyrosine sulfation of the γ′ variant - Phosphorylation of Aα; Degradation of surplus chains by proteasomes and lysosomes; Lysosomes HepG2; Proteasomes HepG2; Proteasomes COS; Lysosomes and proteasomes COS
Notes on components:
- FGB (Bβ): "FGB is not alternatively spliced"
- Fibrinogen: Fibrinogen is a so-called Acute Phase Reactant, a class of proteins whose plasma concentrations increase or decrease at least 25 percent during inflammation.
- FGG (γ): "fibrinogen gamma chain (also termed the γ chain) encoded by the FGG gene"
- FGB (Bβ): "the fibrinogen beta chain (also termed the Bβ or β chain) encoded by the FGB gene"
- FGA (Aα): "fibrinogen alpha chain (also termed the Aα or α chain) encoded by the FGA gene"
- FGA (AαE) {1-3%}: "Alternate splicing of the FGA gene produces a minor expanded isoform of Aα termed AαE which replaces Aα in 1–3% of circulating fibrinogen"
- Factor XIII A chain (F13A1): Catalytically active
- Factor XIII B chain (F13B): Not catalytically active, believed to stabilise A chain
- FGG (γ') {8–10%}: "alternate splicing of FGG produces a minor isoform of γ termed γ' which replaces γ in 8–10% of circulating fibrinogen"
Literature for components:
- Factor XIII A chain (F13A1): PMID 27363989
- Factor XIII B chain (F13B): PMID 3021194
- D-Dimer {D, E}: PMID 19008457, 32344011
References:
- Connors JM et al. (2020) COVID-19 and its implications for thrombosis and anticoagulation. Blood. PMID 32339221
- Muszbek L et al. (2011) Factor XIII: a coagulation factor with multiple plasmatic and cellular functions. Physiol Rev. PMID 21742792
- Velavan TP et al. (2020) Mild versus severe COVID-19: Laboratory markers. Int J Infect Dis. PMID 32344011
- Kirschbaum NE et al. (1990) A unique proteolytic fragment of human fibrinogen containing the A alpha COOH-terminal domain of the native molecule. J Biol Chem. PMID 2143188
- Adam SS et al. (2009) D-dimer antigen: current concepts and future prospects. Blood. PMID 19008457
- Glenn KC et al. (1988) Synthetic peptides bind to high-affinity thrombin receptors and modulate thrombin mitogenesis. Pept Res. PMID 2856554
- Redman CM et al. (2001) Fibrinogen biosynthesis. Assembly, intracellular degradation, and association with lipid synthesis and secretion. Ann N Y Acad Sci. PMID 11460506
- Ichinose A et al. (1986) Amino acid sequence of the b subunit of human factor XIII, a protein composed of ten repetitive segments. Biochemistry. PMID 3021194
- Thomas A et al. (2016) Coagulation Factor XIIIA Subunit Missense Mutations Affect Structure and Function at the Various Steps of Factor XIII Action. Hum Mutat. PMID 27363989